Compound: Cefpodoxime proxetil
KEGG compound C08115

## Properties
  Formula: C21H27N5O9S2
  Exact mass: 557.1250
  Mol weight: 557.60

## Classification
  Prodrugs [br08324.html]

## Comment
  Same as: D00920

## Cross-references
  CAS: 87239-81-4
  PubChem: 10315
  ChEBI: 3505
  J-GLOBAL: J227.713A
